L-threonine biosynthesis in Clostridium novyi (strain NT)

Class: Amino-acid biosynthesis

Sub-pathway: L-threonine from L-aspartate
Step 4 of 5: Homoserine kinase, gene thrB (NT01CX_0707), UniProt A0Q3H1, EC 2.7.1.39
  L-homoserine + ATP = O-phospho-L-homoserine + ADP + H(+) [RHEA:13985]
  Location: Cytoplasm
  Function: Catalyzes the ATP-dependent phosphorylation of L-homoserine to L-homoserine phosphate.
  Evidence for the pathway: by sequence model
